MNXR168482: reaction in the MetaNetX namespace

Reaction: 1,2-di-(9Z-octadecenoyl)-sn-glycero-3-phosphocholine + 1-(9Z-octadecenoyl)-sn-glycerol = 1-(9Z-octadecenoyl)-sn-glycero-3-phosphocholine + di-(9Z)-octadecenoylglycerol
Not balanced or not checked.
Compounds:
- 1,2-di-(9Z-octadecenoyl)-sn-glycero-3-phosphocholine (MNXM1364449; chebi:74669), C44H84NO8P, charge 0, SMILES CCCCCCCC/C=C\CCCCCCCC(=O)OC[C@H](COP(=O)([O-])OCC[N+](C)(C)C)OC(=O)CCCCCCC/C=C\CCCCCCCC
- 1-(9Z-octadecenoyl)-sn-glycerol (MNXM1370566; chebi:75757), C21H40O4, charge 0, SMILES CCCCCCCC/C=C\CCCCCCCC(=O)OC[C@@H](O)CO
- 1-(9Z-octadecenoyl)-sn-glycero-3-phosphocholine (MNXM728252; chebi:28610), C26H52NO7P, charge 0, SMILES CCCCCCCC/C=C\CCCCCCCC(=O)OC[C@@H](O)COP(=O)([O-])OCC[N+](C)(C)C
- di-(9Z)-octadecenoylglycerol (MNXM728561; chebi:75945), C21H38O4*2, charge 0, SMILES [*]OCC(COC(=O)CCCCCCC/C=C\CCCCCCCC)O[*]

The same reaction in each source database:
- Rhea 44240: 1-(9Z-octadecenoyl)-sn-glycerol + 1,2-di-(9Z-octadecenoyl)-sn-glycero-3-phosphocholine = di-(9Z)-octadecenoylglycerol + 1-(9Z-octadecenoyl)-sn-glycero-3-phosphocholine
